Causal activity model. Organism: Danio rerio.

1. activity of mynn [PMID 35712083]
   is causally upstream of or within cartilage development [PMID 35712083]

2. activity of ppm1aa [PMID 35712083]
   is causally upstream of or within cartilage development [PMID 35712083]

3. activity of mynn [PMID 35712083]
   is causally upstream of or within regulation of BMP signaling pathway [PMID 35712083]
Other statements:
- cartilage development
- molecular_function
- mynn

Gene products: mynn, ppm1aa

Model: cartilage development enabled by mynn and ppm1aa Drer